C-C motif chemokine 4
KEGG ortholog K12964
Symbol: CCL4

Pathways
Cytokine-cytokine receptor interaction (map04060)
Viral protein interaction with cytokine and cytokine receptor (map04061)
Chemokine signaling pathway (map04062)
NF-kappa B signaling pathway (map04064)
Toll-like receptor signaling pathway (map04620)
Cytosolic DNA-sensing pathway (map04623)
Human cytomegalovirus infection (map05163)

Functional classification
KEGG Orthology (KO) > Brite Hierarchies > Protein families: signaling and cellular processes > Cytokines and neuropeptides
Cytokines and neuropeptides > Cytokines > Chemokines

Genes in model organisms
Homo sapiens (human): 101060278, CCL4L1, CCL4, CCL4L2
Mus musculus (house mouse): Ccl4
Rattus norvegicus (rat): Ccl4

References
Baixeras E et al. Cloning and expression of a lymphocyte activation gene (LAG-1). Mol Immunol 27:1091-102 (1990) PMID:2247088
